Organisms with evidence: Arabidopsis thaliana col, Capsicum annuum, Chlamydomonas reinhardtii, Escherichia coli K-12 substr. MG1655, Hevea brasiliensis
Source: MetaCyc
The source copy stores no step order; order and directions below are inferred from shared metabolites.

Steps:
1. H+ + pyruvate + D-glyceraldehyde 3-phosphate => 1-deoxy-D-xylulose 5-phosphate + CO2 (EC 2.2.1.7)
   enzyme: 1-deoxy-D-xylulose-5-phosphate synthase [Croton stellatopilosus], encoded by dxs (A7BKB8)
   enzyme: 1-deoxyxylulose-5-phosphate synthase [Bacillus subtilis], encoded by dxs (BSU24270)
   enzyme: 1-deoxy-D-xylulose-5-phosphate synthase [Escherichia coli], encoded by dxs (b0420); cofactors: thiamine diphosphate; inhibited by fluoropyruvate (competitive), methyl-acetylphosphonate (competitive); located in cytosol
   enzyme: 1-deoxy-D-xylulose 5-phosphate synthase [Arabidopsis thaliana], encoded by CLA1 (At4g15560)
2. 1-deoxy-D-xylulose 5-phosphate + NADPH + H+ <=> 2-C-methyl-D-erythritol 4-phosphate + NADP+ (EC 1.1.1.267)
   enzyme: 1-deoxy-D-ribulose 5-phosphate reductoisomerase [Brucella abortus], encoded by DRL (Q2YIM3)
   enzyme: 1-deoxy-D-xylulose 5-phosphate reductoisomerase [Plasmodium falciparum HB3], encoded by DXR (O96693); cofactors: Mg2+, Mn2+; inhibited by fosmidomycin, FR-900098
   enzyme: 1-deoxy-D-xylulose 5-phosphate reductoisomerase [Escherichia coli], encoded by dxr (b0173); cofactors: NADPH, Mn2+; inhibited by fosmidomycin; located in cytosol
   enzyme: 1-deoxy-D-xylulose 5-phosphate reductoisomerase [Arabidopsis thaliana], encoded by DXR (At5g62790); inhibited by fosmidomycin; located in chloroplast
   enzyme: 1-deoxy-D-xylulose 5-phosphate reductoisomerase [Croton stellatopilosus], encoded by MEPS (A4L795)
3. H+ + 2-C-methyl-D-erythritol 4-phosphate + CTP => 4-(cytidine 5'-diphospho)-2-C-methyl-D-erythritol + diphosphate (EC 2.7.7.60)
   enzyme: 2-C-methyl-D-erythritol 4-phosphate cytidylyltransferase [Escherichia coli], encoded by ispD (b2747); cofactors: Mg2+; located in cytosol
   enzyme: 4-diphosphocytidyl-2C-methyl-D-erythritol synthase [Arabidopsis thaliana], encoded by MCT (At2g02500); activated by Ni2+, Ca2+, Co2+, Mn2+, Mg2+
4. 4-(cytidine 5'-diphospho)-2-C-methyl-D-erythritol + ATP => H+ + 2-phospho-4-(cytidine 5'-diphospho)-2-C-methyl-D-erythritol + ADP (EC 2.7.1.148)
   enzyme: 4-diphosphocytidyl-2-C-methyl-D-erythritol kinase [Solanum lycopersicum], encoded by YchB (P93841); activated by Mg2+
   enzyme: 4-(cytidine 5'-diphospho)-2-C-methyl-D-erythritol kinase [Escherichia coli], encoded by ispE (b1208); cofactors: Mg2+; located in cytosol
5. 2-phospho-4-(cytidine 5'-diphospho)-2-C-methyl-D-erythritol => 2-C-methyl-D-erythritol-2,4-cyclodiphosphate + CMP (EC 4.6.1.12)
   enzyme: 2C-methyl-D-erythritol 2,4-cyclodiphosphate synthase [Arabidopsis thaliana], encoded by IspF (At1g63970)
   enzyme: 2-C-methyl-D-erythritol 2,4-cyclodiphosphate synthase [Escherichia coli], encoded by ispF (b2746); cofactors: Mn2+; located in cytosol
6. 2-C-methyl-D-erythritol-2,4-cyclodiphosphate + a reduced flavodoxin => (E)-4-hydroxy-3-methylbut-2-en-1-yl diphosphate + an oxidized flavodoxin + H2O + H+ (EC 1.17.7.3)
   enzyme: 1-hydroxy-2-methyl-2-(E)-butenyl 4-diphosphate synthase [Escherichia coli], encoded by ispG (b2515); cofactors: a [4Fe-4S] iron-sulfur cluster, Mn2+; located in cytosol
7. (E)-4-hydroxy-3-methylbut-2-en-1-yl diphosphate + 2 reduced ferredoxin [iron-sulfur] cluster + 2 H+ => prenyl diphosphate + 2 oxidized ferredoxin [iron-sulfur] cluster + H2O (EC 1.17.7.4)
   enzyme: dimethylallyl-diphosphate:NAD(P)+ oxidoreductase [Escherichia coli], encoded by ispH (b0029); cofactors: FAD, Co2+; activated by pamidronate; inhibited by EDTA; located in cytosol
   enzyme: dimethylallyl-diphosphate:NAD(P)+ oxidoreductase [Arabidopsis thaliana], encoded by IspH (At4g34350); located in plastid stroma
8. prenyl diphosphate <=> isopentenyl diphosphate (EC 5.3.3.2)
   enzyme: IPP isomerase [Saccharomyces cerevisiae], encoded by IDI1 (YPL117C); located in cytoplasm
   enzyme: isopentenyl diphosphate isomerase [Arabidopsis thaliana], encoded by IPP2 (At3g02780), IPP1 (At5g16440)
   enzyme: isopentenyl-diphosphate delta-isomerase [Homo sapiens], encoded by IDI1 (Q13907); activated by Mg2+ (allosteric); located in peroxisome
   enzyme: isopentenyl-diphosphate Δ-isomerase [Escherichia coli], encoded by idi (b2889); cofactors: Zn2+, Mg2+; inhibited by bromohydrin of isopentenyl pyrophosphate, iodoacetamide; located in cytosol
   enzyme: isopentenyl-diphosphate delta-isomerase [Homo sapiens], encoded by IDI2 (Q9BXS1); located in peroxisome
   enzyme: isopentenyl-diphosphate δ-isomerase [Sulfolobus shibatae], encoded by fni (J5U23_00185); cofactors: Mg2+, FMN
   enzyme: isopentenyl pyrophosphate isomerase, gene not recorded
   enzyme: IPP isomerase [Halobacterium sp. NRC-1], encoded by idiA (A0A4D6GUU4)
   enzyme: IPP isomerase [Methanocaldococcus jannaschii], encoded by fni (MJ0862)
9. (E)-4-hydroxy-3-methylbut-2-en-1-yl diphosphate + 2 reduced ferredoxin [iron-sulfur] cluster + 2 H+ => isopentenyl diphosphate + 2 oxidized ferredoxin [iron-sulfur] cluster + H2O (EC 1.17.7.4)
   enzyme: isopentenyl-diphosphate:NAD(P)+ oxidoreductase [Arabidopsis thaliana], encoded by IspH (At4g34350); located in plastid stroma
   enzyme: isopentenyl-diphosphate:NAD(P)+ oxidoreductase [Escherichia coli], encoded by ispH (b0029); cofactors: FAD, Co2+; located in cytosol
   follows step 6
10. prenyl diphosphate + isopentenyl diphosphate => geranyl diphosphate + diphosphate (EC 2.5.1.1)
   enzyme: dimethylallyltransferase [Saccharomyces cerevisiae], encoded by FPP1 (YJL167W); located in cytoplasm
   enzyme: dimethylallyltransferase [Homo sapiens], encoded by FDPS (P14324); cofactors: Mg2+
   enzyme: geranyl pyrophosphate synthase [Hevea brasiliensis], encoded by hbgg (Q94ID7)
   enzyme: geranyl diphosphate synthase [Penicillium aethiopicum], encoded by VrtD (D7PHZ5)
   enzyme: geranylpyrophosphate synthase [Arabidopsis thaliana], encoded by GPPS (At2g34630); located in chloroplast
   enzyme: dimethylallyltranstransferase [Methanothermobacter marburgensis], encoded by idsA (MTBMA_c05390); activated by Mn2+ (allosteric), Mg2+ (allosteric)
   enzyme: geranyl pyrophosphate synthase [Mentha x piperita], encoded by GPPS-lsu (Q9SBR3) + GPPS-ssu (Q9SBR4); inhibited by zoledronate (competitive), pamidronate, minodronate (competitive), alendronate, herbicide 14A, risedronate
   enzyme: geranyl diphosphate synthase, gene not recorded (protein GPPS.SSU + GPPS.LSU)
   enzyme: geranyl diphosphate synthase, gene not recorded (protein stellata-2,6,19-triene synthase); cofactors: Mg2+
   enzyme: geranyl pyrophosphate synthase [Capsicum annuum], encoded by GGPPS (P80042)
   enzyme: dimethylallyltransferase [Homo sapiens], encoded by GGPS1 (O95749)
   enzyme: dimethylallyltranstransferase [Artemisia annua], encoded by FPS1 (CTI12_AA043570)
   enzyme: dimethylallyltranstransferase [Arabidopsis thaliana], encoded by FPS1 (At5g47770)
   enzyme: geranyl diphosphate synthase [Escherichia coli], encoded by ispA (b0421); cofactors: Mg2+; inhibited by iodoacetamide; located in cytosol
   enzyme: geranyl diphosphate synthase [Ips pini], encoded by GPPS (Q58GE8)
   enzyme: geranyl diphosphate synthase [Clarkia breweri], encoded by GPPS.LSU, GPPS.SSU
   enzyme: geranyl diphosphate synthase [Aspergillus stellatus], encoded by Stl-SS
   follows step 7, 8
11. geranyl diphosphate + isopentenyl diphosphate => (2E,6E)-farnesyl diphosphate + diphosphate (EC 2.5.1.10)
   enzyme: farnesyl diphosphate synthase, gene not recorded (protein stellata-2,6,19-triene synthase); cofactors: Mg2+
   enzyme: ω,E,E-farnesyl diphosphate synthase [Homo sapiens], encoded by GGPS1 (O95749)
   enzyme: ω,E,E-farnesyl diphosphate synthase [Ginkgo biloba], encoded by FPS (Q5YJK5); located in cytosol
   enzyme: ω,E,E-farnesyl diphosphate synthase [Mycobacterium tuberculosis], encoded by Rv3398c; cofactors: Mg2+
   enzyme: ω,E,E-farnesyl diphosphate synthase [Capsicum annuum], encoded by GGPPS (P80042)
   enzyme: ω,E,E-farnesyl diphosphate synthase [Arabidopsis thaliana], encoded by FPS1 (At5g47770), FPS2 (At4g17190)
   enzyme: ω,E,E-farnesyl diphosphate synthase [Methanothermobacter marburgensis], encoded by idsA (MTBMA_c05390); activated by Mg2+ (allosteric), Mn2+ (allosteric)
   enzyme: farnesyl diphosphate synthase [Escherichia coli], encoded by ispA (b0421); cofactors: Mg2+; inhibited by iodoacetamide; located in cytosol
   enzyme: ω,E,E-farnesyl diphosphate synthase [Homo sapiens], encoded by FDPS (P14324); cofactors: Mg2+
   enzyme: farnesyl pyrophosphate synthase [Hevea brasiliensis], encoded by hbgg (Q94ID7)
   enzyme: farnesyl diphosphate synthase, gene not recorded (protein phomopsene synthase)
   enzyme: ω,E,E-farnesyl diphosphate synthase [Saccharomyces cerevisiae], encoded by FPP1 (YJL167W); located in cytoplasm
   enzyme: farnesyl diphosphate synthase [Solanum lycopersicum], encoded by LeFPS1 (O65004); cofactors: Mg2+
   enzyme: farnesyl diphosphate synthase [Diaporthe amygdali], encoded by PS
   enzyme: farnesyl diphosphate synthase [Aspergillus stellatus], encoded by Stl-SS
   follows step 9, 8
12. (2E,6E)-farnesyl diphosphate + isopentenyl diphosphate => geranylgeranyl diphosphate + diphosphate (EC 2.5.1.29)
   enzyme: ω,E,E,E-geranyl-geranyl diphosphate synthase [Methanothermobacter marburgensis], encoded by idsA (MTBMA_c05390); activated by Mn2+ (allosteric), Mg2+ (allosteric)
   enzyme: farnesyltranstransferase [Homo sapiens], encoded by GGPS1 (O95749)
   enzyme: geranylgeranyl pyrophosphate synthase [Arabidopsis thaliana], encoded by GGPS3 (At3g14550), GGPS1 (At4g36810); located in chloroplast, etioplast
   enzyme: geranylgeranyl diohosphate synthase, gene not recorded (protein phomopsene synthase)
   enzyme: geranylgeranyl pyrophosphate synthase [Arabidopsis thaliana], encoded by GGPS2 (At2g23800), GGPS4 (At2g18640); located in endoplasmic reticulum
   enzyme: geranylgeranyl pyrophosphate synthase [Croton sublyratus], encoded by GGPP (Q9SSU0)
   enzyme: geranylgeranyl diphosphate synthase [Pantoea agglomerans], encoded by crtE (P22873)
   enzyme: farnesyltranstransferase [Rhodobacter capsulatus], encoded by crtE (RCAP_rcc00684)
   enzyme: geranylgeranyl pyrophosphate synthase [Capsicum annuum], encoded by GGPPS (P80042)
   enzyme: geranylgeranyl pyrophosphate synthase [Hevea brasiliensis], encoded by hbgg (Q94ID7)
   enzyme: farnesyltranstransferase [Saccharomyces cerevisiae], encoded by BTS1 (YPL069C)
   enzyme: fusicoccadiene synthase [Diaporthe amygdali], encoded by PaDC4:GGS (A2PZA5)
   enzyme: geranylgeranyl diphosphate synthase [Alternaria brassicicola ATCC 96836], encoded by FS (C9K2Q3)
   enzyme: geranylgeranyl pyrophosphate synthase [Arabidopsis thaliana], encoded by GGPS6 (At1g49530); located in mitochondrion
   enzyme: geranylgeranyl diphosphate synthase [Penicillium paxilli ATCC 26601], encoded by paxG (Q9C446); located in peroxisome
   enzyme: geranylgeranyl diphosphate synthase [Aspergillus clavatus], encoded by OC (ACLA_076850); cofactors: Mg2+
   enzyme: geranylgeranyl diphosphate synthase, gene not recorded (protein stellata-2,6,19-triene synthase); cofactors: Mg2+
   enzyme: geranylgeranyl pyrophosphate synthase [Diaporthe amygdali], encoded by PS
   enzyme: geranylgeranyl pyrophosphate synthase [Aspergillus stellatus], encoded by Stl-SS
   follows step 9, 8

Genes (53): dxs, CLA1, DRL, DXR, dxr, MEPS, ispD, MCT, YchB, ispE, IspF, ispF, ispG, ispH, IspH, IDI1, IPP2, idi, IDI2, fni, IPP1, idiA, FPP1, FDPS, hbgg, VrtD, GPPS, idsA, GPPS-lsu, GPPS-ssu, GGPPS, GGPS1, FPS1, ispA, GPPS.LSU, GPPS.SSU, Stl-SS, FPS, Rv3398c, FPS2, LeFPS1, PS, GGPS3, GGPS2, GGPP, crtE, BTS1, PaDC4:GGS, FS, GGPS6, paxG, OC, GGPS4

This is the pathway superpathway of geranylgeranyl diphosphate biosynthesis II (via MEP)

Identifier: PWY-5121
Synonyms: GGPP biosynthesis II (plastidic)
Pathway class: Diterpenoid Biosynthesis; Geranylgeranyl Diphosphate Biosynthesis
Sub-pathways: geranylgeranyl diphosphate biosynthesis; trans, trans-farnesyl diphosphate biosynthesis; methylerythritol phosphate pathway I
Expected taxonomic range: Bacteria; Viridiplantae
Key reactions: 1-hydroxy-2-methyl-2-(E)-butenyl 4-diphosphate synthase; farnesyl diphosphate synthase
References: PMID 11500541, 16183844, 12427975

Summary:
General Background

geranylgeranyl diphosphate (also known as geranylgeranyl pyrophosphate, or GGPP) is a crucial compound involved in the biosynthesis of a variety of terpenes and terpenoids, including central compounds such as ubiquinones and menaquinones.

In plants, geranylgeranyl diphosphate is an intermediate in the biosynthesis of essentail compounds such as chlorophylls, carotenoids, tocopherols, plastoquinones, and gibberellins [PMID 12427975], as well as a variety of secondary metabolites.

In addition, GGPP is also used in posttranslational modifications of proteins (geranylgeranylation) which is important for membrane adhesion as well as the function of some proteins [PMID 11500541, 16183844].

GGPP is synthesized from (2E,6E)-farnesyl diphosphate either by dedicated enzymes, such as the farnesyltranstransferase of Saccharomyces cerevisiae, or by the action of polyprenyl transferases such as the solanesyl diphosphate synthase from Rhodobacter capsulatus or octaprenyl diphosphate synthase from Escherichia coli K-12. It should be noted that the building blocks for (2E,6E)-farnesyl diphosphate are synthesized in different organisms by different pathways. While most eukaryotes and some bacteria use the mevalonate pathway I, most bacteria, as well as green algae utilize the methylerythritol phosphate pathway I (as described in the two superpathways superpathway of geranylgeranyldiphosphate biosynthesis I (via mevalonate) and superpathway of geranylgeranyl diphosphate biosynthesis II (via MEP)).

In plants, GGPP is synthesized using both routes - in the cytosol using the mevalonate pathway I, and in the plastids using the methylerythritol phosphate pathway I.

This superpathway describes the production of GGPP via the methylerythritol phosphate pathway I.

In plants, plastidic GGPP is a central metabolite, involved in the biosythesis of a variety of compounds (see list given above).
